PPAR signaling pathway
Signed signalling graph, receptors to effectors. Organism: Homo sapiens.

- leukotriene B4 activates (+) PPARA RXRA
- BR:br08303(C10AB fibrates) activates (+) PPARA RXRA
- BR:br08303(S01BC Antiinflammatory agents activates (+) PPARA RXRA
- 9-cis-retinoic acid activates (+) PPARA RXRA
- PPARA RXRA (any of PPARA, RXRA, RXRB, RXRG) activates (+) SCP2; ACAA1; ACADM; EHHADH; CPT2; CPT1C; ACSL1; LPL; CYP7A1; SLC27A4; HMGCS2; ANGPTL4; ACOX1; FABP1; APOA2; PLTP; SCD; FADS2; APOC3; CYP8B1; NR1H3; APOA1; DBI; APOA5; ME1; UCP1
- DBI activates (+) Transport
- APOA1 activates (+) Lipid metabolism
- APOC3 activates (+) Lipid metabolism
- FADS2 activates (+) Fatty acid metabolism
- PLTP activates (+) Lipid transport
- APOA2 activates (+) Lipid transport
- FABP1 activates (+) Transport
- HMGCS2 activates (+) Lipid metabolism
- CYP7A1 activates (+) Lipid metabolism
- CPT2 activates (+) Fatty acid metabolism
- EHHADH activates (+) Fatty acid metabolism
- ACADM activates (+) Fatty acid metabolism
- ACAA1 activates (+) Fatty acid metabolism
- SCP2 activates (+) Lipid transport
- 9(S)-HODE activates (+) PPARG RXRA
- 9-cis-retinoic acid activates (+) PPARD RXRA
- PPARD RXRA (any of PPARD, RXRA, RXRB, RXRG) activates (+) ACADL; CPT1C; LPL; FABP3; ANGPTL4; ACOX1; ILK; PDPK1; UBC; UCP1
- PDPK1 activates (+) Transcription regulation
- ACOX1 (any of ACOX1, ACOX2, ACOX3) activates (+) Fatty acid metabolism
- FABP3 activates (+) Transport
- ACADL activates (+) Fatty acid metabolism
- 9-cis-retinoic acid activates (+) PPARG RXRA
- BR:br08303(A10BG Thiazolidinediones) activates (+) PPARG RXRA
- BR:br08303(S01BC Antiinflammatory agents activates (+) PPARG RXRA
- PPARG RXRA (any of PPARG, RXRA, RXRB, RXRG) activates (+) PLIN1; CPT1C; ACSL1; OLR1; LPL; CD36; SLC27A4; SORBS1; MMP1; FABP4; ANGPTL4; ADIPOQ; SCD; NR1H3; CYP27A1; UCP1; AQP7; GK; PCK1
- PCK1 (any of PCK1, PCK2) activates (+) Gluconeogenesis
- GK (any of GK, GK2) activates (+) Glycerol metabolism
- AQP7 activates (+) Transport
- UCP1 activates (+) Transport
- NR1H3 activates (+) Transcription regulation
- SCD (any of SCD, SCD5) activates (+) Fatty acid metabolism
- ANGPTL4 activates (+) Angiogenesis
- FABP4 activates (+) Transport
- MMP1 activates (+) Collagen degradation
- SORBS1 activates (+) Transport
- SLC27A4 (any of SLC27A4, SLC27A1) activates (+) Fatty acid metabolism
- CD36 activates (+) Cell adhesion
- LPL activates (+) Lipid metabolism
- OLR1 activates (+) Inflammatory response
- ACSL1 (any of ACSL1, ACSL3, ACSL4, ACSBG1, ACSL6, ACSL5, ACSBG2) activates (+) Fatty acid metabolism
- CPT1C (any of CPT1C, CPT1A, CPT1B) activates (+) Fatty acid metabolism
- PLIN1 activates (+) Lipid metabolism

Genes (62): ACAA1, ACADL, ACADM, ACOX1, ACOX2, ACOX3, ACSBG1, ACSBG2, ACSL1, ACSL3, ACSL4, ACSL5, ACSL6, ADIPOQ, ANGPTL4, APOA1, APOA2, APOA5, APOC3, AQP7, CD36, CPT1A, CPT1B, CPT1C, CPT2, CYP27A1, CYP7A1, CYP8B1, DBI, EHHADH, FABP1, FABP3, FABP4, FADS2, GK, GK2, HMGCS2, ILK, LPL, ME1, MMP1, NR1H3, OLR1, PCK1, PCK2, PDPK1, PLIN1, PLTP, PPARA, PPARD, PPARG, RXRA, RXRB, RXRG, SCD, SCD5, SCP2, SLC27A1, SLC27A4, SORBS1, UBC, UCP1